N-Hydroxy-4-aminobiphenyl
KEGG compound C03622

Properties:
- Formula: C12H11NO
- Exact mass: 185.0841
- Mol weight: 185.22

Reactions:
- N-Hydroxy-4-acetylaminobiphenyl + N-Hydroxy-4-aminobiphenyl <=> N-Hydroxy-4-aminobiphenyl + N-Acetoxy-4-aminobiphenyl (R04271, EC 2.3.1.56)

Pathways:
- Chemical carcinogenesis - DNA adducts (map05204)
- Chemical carcinogenesis - reactive oxygen species (map05208)

Networks:
- CYP-mediated ROS formation (cancer) (nt06251)

Cross-references:
- CAS: 1204-79-1
- PubChem: 6406
- ChEBI: 16580
- J-GLOBAL: J70.035E
